MNXR103299: PSSA2 hs 18 0 18 2

Reaction: Pe hs 18 0 18 2 (MNXM148412) + L-serine (MNXM737787) = Ps hs 18 0 18 2 (MNXM148485) + ethanolamine (MNXM218)
Not balanced or not checked.
Compounds:
- Pe hs 18 0 18 2 (MNXM148412; biggM:pe_hs_18_0_18_2)
- L-serine (MNXM737787; chebi:33384), C3H7NO3, charge 0, SMILES [NH3+][C@@H](CO)C(=O)[O-]
- Ps hs 18 0 18 2 (MNXM148485; biggM:ps_hs_18_0_18_2)
- ethanolamine (MNXM218; chebi:57603), C2H8NO, charge 1, SMILES [NH3+]CCO

The same reaction in each source database:
- BiGG PSSA2_hs_18_0_18_2 (PSSA2 hs 18 0 18 2): Ethanolamine + Ps hs 18 0 18 2[c] = L-Serine + Pe hs 18 0 18 2[c]
